KRT8: innate immunity interactions
Curated in InnateDB. Organism: Homo sapiens.

EEB physically associates with KRT8 (physical association). anti bait coimmunoprecipitation, epithelial cell, prostate gland, PMID 24457600